A compound

Properties
- Formula: C12H14O
- Exact mass: 174.1045
- Mol weight: 174.239

Name of this compound: Capillanol
KEGG compound C17783

Cross-references
- PubChem: 96024102
- ChEBI: 81335
- NIKKAJI: J11.754D
